MNXR206552: reaction in the MetaNetX namespace

Reaction: Melatonin radical = melatonin + H2O
Not balanced or not checked.
Compounds:
- Melatonin radical (MNXM157785; hmdb:HMDB0060070), C13H17N2O3, charge 0, SMILES COC1=CC2=C(C=C1)N[CH]C2(O)CCN=C(C)O
- melatonin (MNXM726720; chebi:16796), C13H16N2O2, charge 0, SMILES COC1=CC2=C(C=C1)NC=C2CCNC(C)=O
- H2O (WATER; mnx:WATER), H2O, charge 0, SMILES [H]O[H]

The same reaction in each source database:
- VMH RE2601C: Water + melatonin => h + melatonin radical
